# two-component sensor PfeS (pfeS, PA2687)

Organism: Pseudomonas aeruginosa PAO1
Location: Cytoplasmic Membrane
General function: phosphorelay signal transduction system, phosphorylation, signal transduction
Specific function: nicotinate phosphoribosyltransferase activity, transferase activity, transferring phosphorus-containing groups, signal transducer activity, phosphorelay sensor kinase activity